Nimodipine
Canis lupus familiaris, Comparative Toxicogenomics Database, MeSH D009553

Effects on cell and tissue processes:
- Nimodipine inhibits the reaction [Potassium Chloride results in increased vasoconstriction], in Basilar Artery (PMID 2911823)
- Nimodipine inhibits the reaction [Serotonin results in increased vasoconstriction], in Basilar Artery (PMID 2911823)
